ACVR2B (Homo sapiens): relations recorded in Comparative Toxicogenomics Database
This database curates links between chemicals and genes. Its gene-to-gene pairs are inferred by rule, often only because both genes are linked to the same chemical, so the cited papers may not show a direct effect.

ACVR2B has its expression controlled by NOG [PMID 27188386].
ACVR2B is affected by 17beta-estradiol [PMID 14994273]; 2,3,7,8-tetrachlorodibenzodioxine [PMID 12377990, 33387578]; Arsenic [PMID 24675094]; Delta(9)-tetrahydrocannabinol [PMID 16597638]; Glyphosate [PMID 31295307]; LY294002 [PMID 12710931]; N-methyl-4-phenylpyridinium; all-trans-retinoic acid [PMID 33167477]; aristolochic acid A [PMID 33212167]; butanal [PMID 26079696]; carbamazepine [PMID 24752500]; cisplatin [PMID 27594783]; cyclosporin A [PMID 25562108]; diclofenac [PMID 24752500]; dorsomorphin [PMID 27188386]; entinostat [PMID 27188386]; formaldehyde [PMID 23649840]; methyl methanesulfonate [PMID 23649840]; phenylmercury acetate [PMID 26272509, 27188386]; sunitinib [PMID 31533062]; testosterone enanthate [PMID 17440010]; toluene [PMID 26717081]; valproic acid [PMID 17963808, 23179753, 25979313, 28001369]; vorinostat [PMID 27188386].